Reaction: flavin:NAD+ oxidoreductase
KEGG reaction R09662

Equation:
Reduced flavin + NAD+ <=> Flavin + NADH + H+

Compounds:
* NAD+ (C00003, C21H28N7O14P2)
* NADH (C00004, C21H29N7O14P2)
* H+ (C00080, H)
* Flavin (C00176, C12H9N4O2R)
* Reduced flavin (C19790, C12H11N4O2R)

Substrate-product pairs:
* NAD+ / NADH (RC00001)
* Flavin / Reduced flavin (RC00126)

Enzymes:
* flavin reductase (NADH) (EC 1.5.1.36)

Cross-references:
* RHEA: 31306
